Organism: Homo sapiens

Complexes listed under this subunit:
[this subunit] x4 [PDB; PDB:4o1l, PDB:2i6a, PDB:2i6b]

Subunit: ADK